Organism: Homo sapiens
Source: PhosphoSitePlus regulatory sites

Modified sites with a known effect (1):
- S186 phosphorylation: YSHKGYLsEGLVTKW | domain Pkinase | function: molecular association, regulation | protein binding: MAPKAPK5 (induced) | PMID 18248330

Protein: MAPK4 (mitogen-activated protein kinase 4)
Protein type: EC 2.7.11.24; KINASE; Kinase, protein; Protein kinase, CMGC; Protein kinase, Ser/Thr (non-receptor)
UniProt: P31152
